Core Steps to the Azaphilone Family of Fungal Natural Products
Core Steps to the Azaphilone Family of Fungal Natural Products. Katherine Williams, et al. Chembiochem. 2021 Nov 3;22(21):3027-3036. PMC8596599, F4

A) Chaetoviridins and chaetomugilins BGC, core genes required for azaphilone biosynthesis, as well as diversification genes are shown. B) Scheme showing proposed chaetoviridin A biosynthetic pathway. Carbons are numbered to correspond to azanigerone A 3.
